SNRPN (Homo sapiens): relations recorded in Comparative Toxicogenomics Database
This database curates links between chemicals and genes. Its gene-to-gene pairs are inferred by rule, often only because both genes are linked to the same chemical, so the cited papers may not show a direct effect.

SNRPN has its expression controlled by INS [PMID 28628672]; NOG [PMID 27188386].
SNRPN is affected by (-)-demecolcine [PMID 23649840]; 3-isobutyl-1-methyl-7H-xanthine [PMID 28628672]; 4,4'-sulfonyldiphenol [PMID 31601247]; Aflatoxin B2 alpha [PMID 30157460]; CGP 52608 [PMID 28238834]; Lactic Acid [PMID 30851411]; N-methyl-N'-nitro-N-nitrosoguanidine [PMID 12634122]; Resveratrol [PMID 23557933]; Vincristine [PMID 23649840]; aflatoxin B1 [PMID 28458013]; atenolol [PMID 19915711]; benzo[a]pyrene [PMID 27901495, 30157460]; bisphenol A [PMID 28628672, 30903817, 31601247]; bisphenol F [PMID 28628672]; cadmium dichloride [PMID 26314618]; chromium atom [PMID 21437242]; cobalt dichloride [PMID 19376846]; copper(II) sulfate [PMID 19549813]; dexamethasone [PMID 28628672]; dorsomorphin [PMID 27188386]; entinostat [PMID 26272509, 27188386]; folic acid [PMID 21867686]; fonofos [PMID 22847954]; formaldehyde [PMID 23649840]; hydrogen peroxide [PMID 18951874].
SNRPN is affected by indometacin [PMID 28628672]; lead(0) [PMID 28903495]; levonorgestrel [PMID 19074003]; methcathinone [PMID 22303338]; methylmercury chloride [PMID 26272509, 27188386]; parathion [PMID 22847954]; perfluorooctanoic acid [PMID 25868421]; propanal [PMID 26079696]; sodium arsenite [PMID 22714537, 34032870]; terbufos [PMID 22847954]; testosterone enanthate [PMID 17440010]; testosterone undecanoate [PMID 19074003]; trichostatin A [PMID 24935251, 26272509, 27188386]; triclosan [PMID 30510588]; valproic acid [PMID 24935251, 28001369]; vorinostat [PMID 27188386].
SNRPN is in a complex with RORA.